Pathway figure: Underlying mechanisms of osteoclast differentiation and the regulation of bone resorption, including the RANKL/RANK/OPG signaling pathway and the IL-1/TNFA signaling pathway
Paper: Osteoporosis in Patients with Pre-Existing Diabetes Mellitus and in Women with Estrogen Deficiency: A Molecular and Cellular Perspective. Chin-Yen Pang, et al. Int J Mol Sci. 2026 Feb;27(3). PMC12898183, F1
Text mining of the figure suggests these Homo sapiens genes: TRAF6, LGR4, MALT1

Caption: The underlying mechanisms of osteoclast differentiation and the regulation of bone resorption, including the RANKL/RANK/OPG signaling pathway and the IL-1/TNF-α signaling pathway. HSC: hematopoietic stem cell; OCPs: osteoclast precursor cells; OCs: osteoclasts; RANK: receptor activator of NF kappa B; RANKL: receptor activator of NF kappa B ligand; OPG: osteoprotegerin; LGR4: leucine-rich G-protein-coupled receptor 4; TRAF-6: tumor necrosis factor receptor-related factor-6; MAPK: mitogen-activated protein kinase
